Data on one enzyme class from the literature (BRENDA)
Reaction: isonocardicin A = nocardicin A
Natural substrates and products in Nocardia uniformis: Isonocardicin A -> ? [Wilson 1988]
Substrates and products in Nocardia uniformis: Isonocardicin A -> Nocardicin A (the (9'S) configuration of isonocardicin A is converted into the (9'R) configuration) [Wilson 1988]; Isonocardicin A -> Nocardicin A [Kelly 2004]; isonocardicin C -> nocardicin C [Kelly 2004]
KM in Nocardia uniformis: 0.036 mM for nocardicin A [Kelly 2004]; 0.07 mM for isonocardicin A [Kelly 2004]
kcat in Nocardia uniformis: 0.35 s-1 for nocardicin A [Kelly 2004]; 0.59 s-1 for isonocardicin A [Kelly 2004]
Purification in Nocardia uniformis: recombinant [Kelly 2004]

Enzyme: EC 5.1.1.14: nocardicin A epimerase.
Class: Isomerases > Racemases and epimerases > Acting on amino acids and derivatives
Synonyms: Epimerase, isonocardicin A, nocardicin C-9'epimerase, NocJ
KEGG pathways: Biosynthesis of secondary metabolites
MetaCyc pathways: nocardicin A biosynthesis
Protein in Nocardia uniformis: subs. tsyvamanensis ATCC 21806 [Wilson 1988]; subsp. tsuyamanensis, ATCC21806 [Kelly 2004]
Names used in Nocardia uniformis: nocardicin C-9'epimerase [Kelly 2004]; NocJ [Kelly 2004]

References:
[Wilson 1988] Wilson, B.A.; Bantia, S.; Salituro, G.M.; Reeve, A.M.; Townsend, C.A. Cell-free biosynthesis of nocardicin A from nocardicin E and S-adenosylmethionine (1988), J. Am. Chem. Soc., 110, 8238-8239.
[Kelly 2004] Kelly, W.L.; Townsend, C.A. Mutational analysis and characterization of nocardicin C-9' epimerase (2004), J. Biol. Chem., 279, 38220-38227.